TPMT mRNA Expression: A Novel Prognostic Biomarker for Patients with Colon Cancer by Bioinformatics Analysis
TPMT mRNA Expression: A Novel Prognostic Biomarker for Patients with Colon Cancer by Bioinformatics Analysis. Wei Jia, et al. Int J Gen Med. 2022;15:151-160. PMC8747764, F7

Enrichment analysis of KEGG pathway of TMPT co-expressed genes.

Possible Homo sapiens genes, matched automatically to the figure's text: PAPSS2, TST, NDUFC1, NDUFAB1, FAS, COX7A2, NDUFV2, NDUFS3, ETHE1, BPNT1, NDUFS1, PSEN1, MLX, CASP7, CASP3, LRP1, COX5B, HSPG2, CALML4, UQCR10, FH, MDH1, FN1, VEGFB, SV2A, NDUFA6, SDHD, IDH3A, ME1, THBS3, ITGA5, ME2, LAMC1, SUCLG2, DLAT, COMP, ITGA6, COL6A2, IDH1, MCEE, HIBCH, IGF1R, MYL12B, THBS2, BCKDHB, MYL9, HK2, GFPT2, GNPNAT1, PDGFRB, ACTN1, FLNA, TLN1, NANS, PGM3, ECHDC1, CYB5R4, GMDS, FPGT, GFPT1
